RPL15: pathway-derived functional interactions
Reactome functional interaction network. Organism: Homo sapiens.

- RPL15 acts on [catalysis, same complex, shared input] EEF1A1.
- RPL15 acts on [catalysis] EIF2S1, EIF2S2, EIF2S3.
- RPL15 acts on and is acted on by [catalysis, same complex, shared input] FAU, RPL10, RPL10A, RPL11, RPL12, RPL13, RPL13A, RPL14, RPL17, RPL18, RPL18A, RPL19, RPL21, RPL22, RPL23, RPL23A, RPL24, RPL26, RPL27, RPL27A, RPL28, RPL29, RPL3, RPL30, RPL31, RPL32, RPL34, RPL35, RPL35A, RPL36, RPL36A, RPL37, RPL37A, RPL38, RPL39, RPL4, RPL41, RPL5, RPL6, RPL7, RPL7A, RPL8, RPL9, RPLP0, RPLP1, RPLP2, RPS10, RPS11, RPS12, RPS13, RPS14, RPS15, RPS15A, RPS16, RPS17, RPS18, RPS19, RPS2, RPS20, RPS21, RPS23, RPS24, RPS25, RPS26, RPS27, RPS27A, RPS28, RPS29, RPS3, RPS3A, RPS4X, RPS4Y1, RPS5, RPS6, RPS7, RPS8, RPS9, RPSA, UBA52.
- RPL15 is acted on by [activation] DNAJC3, GRSF1.
- RPL15 is acted on by [catalysis, same complex, shared input] SECISBP2.
- RPL15 is acted on by [catalysis] SEC11A, SEC11C, SPCS1, SPCS2, SPCS3.
- RPL15 is acted on by [expression control] SP1.
- RPL15 is functionally linked, without direction, to [same complex, shared input] CASC3, DDOST, EEFSEC, EIF4A3, EIF4G1, EIF5B, ETF1, GSPT1, GSPT2, IMPACT, MAGOH, MAGOHB, NCBP1, NCBP2, PABPC1, PPP2CA, PPP2R1A, PPP2R2A, RBM8A, RNPS1, RPN1, RPN2, SEC61B, SEC61G, SMG1, SMG5, SMG6, SMG7, SMG8, SMG9, SRP14, SRP19, SRP54, SRP68, SRP72, SRP9, SRPRA, SRPRB, SSR1, SSR2, SSR3, SSR4, TRAM1, UPF1, UPF2, UPF3A, UPF3B.
- RPL15 is functionally linked, without direction, to [same complex] EIF2AK4, GCN1.
- RPL15 is functionally linked, without direction, to [shared input] DCP1A, EEF2, EIF1AX, PNRC2.